A biochemical reaction

[Equation]
5,10-Methenyltetrahydromethanopterin + Hydrogen <=> 5,10-Methylenetetrahydromethanopterin + H+

[Compounds]
- H+ (C00080, H)
- Hydrogen (C00282, H2)
- 5,10-Methenyltetrahydromethanopterin (C04330, C31H44N6O16P)
- 5,10-Methylenetetrahydromethanopterin (C04377, C31H45N6O16P)

[Substrate-product pairs]
- 5,10-Methenyltetrahydromethanopterin / 5,10-Methylenetetrahydromethanopterin (RC00202)

[Pathways]
- Methane metabolism (map00680)
- Metabolic pathways (map01100)
- Carbon metabolism (map01200)

[Modules]
- Methanogenesis, CO2 => methane (M00567)

This reaction is hydrogen:N5,N10-methenyltetraydromethanopterin oxidoreductase.
KEGG reaction R04455

[Enzymes]
- 1.12.99.5 Deleted entry (EC 1.12.98.2)

[Orthologs]
- 5,10-methenyltetrahydromethanopterin hydrogenase (hmd, K13942)

[Cross-references]
- RHEA: 20020
